Enzyme class EC 6.5.-.-: Ligases > Forming phosphoric ester bonds

Members:

- EC 6.5.1.-: Forming phosphoric ester bonds
